(R)-pantothenate biosynthesis in Paraburkholderia xenovorans (strain LB400)

Class: Cofactor biosynthesis

Sub-pathway: (R)-pantoate from 3-methyl-2-oxobutanoate
Step 1 of 2: 3-methyl-2-oxobutanoate hydroxymethyltransferase, gene panB (Bxeno_A0503), UniProt Q145E8, EC 2.1.2.11
  (6R)-5,10-methylene-5,6,7,8-tetrahydrofolate + 3-methyl-2-oxobutanoate + H2O = 2-dehydropantoate + (6S)-5,6,7,8-tetrahydrofolate [RHEA:11824]
  Cofactors: Mg(2+)
  Location: Cytoplasm
  Evidence for the pathway: by sequence model

Sub-pathway: beta-alanine from L-aspartate
Step 1 of 1: Aspartate 1-decarboxylase, gene panD (Bxeno_A0958), UniProt Q143J3, EC 4.1.1.11
  L-aspartate + H(+) = beta-alanine + CO2 [RHEA:19497]
  Cofactors: pyruvate
  Location: Cytoplasm
  Function: Catalyzes the pyruvoyl-dependent decarboxylation of aspartate to produce beta-alanine.
  Evidence for the pathway: by sequence model

Sub-pathway: (R)-pantothenate from (R)-pantoate and beta-alanine
Step 1 of 1: Pantothenate synthetase, gene panC (Bxeno_A0959), UniProt Q143J2, EC 6.3.2.1
  (R)-pantoate + beta-alanine + ATP = (R)-pantothenate + AMP + diphosphate + H(+) [RHEA:10912]
  Location: Cytoplasm
  Function: Catalyzes the condensation of pantoate with beta-alanine in an ATP-dependent reaction via a pantoyl-adenylate intermediate.
  Evidence for the pathway: by sequence model
